# GINS complex subunit 2
KEGG ortholog K10733
Symbol: GINS2, PSF2

[Functional classification]
  KEGG Orthology (KO) > Brite Hierarchies > Protein families: genetic information processing > DNA replication proteins
  KEGG modules > Structural complex > Genetic information processing > Replication system > M00286  GINS complex
  DNA replication proteins > Eukaryotic Type > DNA Replication Initiation Factors > GINS complex

[Genes in model organisms]
  Homo sapiens (human): GINS2
  Mus musculus (house mouse): Gins2
  Drosophila melanogaster (fruit fly): Psf2
  Caenorhabditis elegans (nematode): psf-2
  Saccharomyces cerevisiae (budding yeast): PSF2
  Arabidopsis thaliana (thale cress): PSF2
  Rattus norvegicus (rat): Gins2
  Danio rerio (zebrafish): gins2
  Schizosaccharomyces pombe (fission yeast): psf2
  Oryza sativa japonica (Japanese rice): 4327215

[References]
  Takayama Y et al. GINS, a novel multiprotein complex required for chromosomal DNA replication in budding yeast. Genes Dev 17:1153-65 (2003) doi:10.1101/gad.1065903
